3-oxo-24-ethyl-cholest-4-en-26-oyl-CoA (cpd24053) in ModelSEED biochemistry

formula C50H76N7O18P3S, charge -4, mass 1193.0; SMILES CC[C@H](CC[C@@H](C)[C@H]1CC[C@H]2[C@@H]3CCC4=CC(=O)CC[C@]4(C)[C@H]3CC[C@]12C)C(C)C(=O)SCCNC(=O)CCNC(=O)[C@H](O)C(C)(C)COP(=O)([O-])OP(=O)([O-])OC[C@H]1O[C@@H](n2cnc3c(N)ncnc32)[C@H](O)[C@@H]1OP(=O)([O-])[O-]; InChIKey LDVSFTBZUODKCJ-CVTGAYNHSA-J

MetaCyc CPD-13802

Formed in:
- ATP + CoA + 3-oxo-24-ethyl-cholest-4-en-26-oate <=> PPi + AMP + 3-oxo-24-ethyl-cholest-4-en-26-oyl-CoA (rxn23180, EC 6.2.1.-)
Consumed in:
- Acceptor + 3-oxo-24-ethyl-cholest-4-en-26-oyl-CoA <=> 3-oxo-24-ethyl-cholest-4,24-dien-26-oyl-CoA + Donor-H2 (rxn23179, EC 1.3.99.-)